DUMP biosynthesis in Serratia proteamaculans (strain 568)

Class: Pyrimidine metabolism

Sub-pathway: dUMP from dCTP (dUTP route)
Step 1 of 2: dCTP deaminase, gene dcd (Spro_1577), UniProt A8GC41, EC 3.5.4.13
  dCTP + H2O + H(+) = dUTP + NH4(+) [RHEA:22680]
  Function: Catalyzes the deamination of dCTP to dUTP.
  Evidence for the pathway: by sequence model
Step 2 of 2: Deoxyuridine 5'-triphosphate nucleotidohydrolase, gene dut (Spro_4844), UniProt A8GLE7, EC 3.6.1.23
  dUTP + H2O = dUMP + diphosphate + H(+) [RHEA:10248]
  Cofactors: Mg(2+)
  Function: This enzyme is involved in nucleotide metabolism: it produces dUMP, the immediate precursor of thymidine nucleotides and it decreases the intracellular concentration of dUTP so that uracil cannot be incorporated into DNA.
  Evidence for the pathway: by sequence model
